Reaction: (R)-lipoate [side 1] + H(+) [side 1] + Na(+) [side 1] + ADP [side 1] + phosphate [side 1] = (R)-lipoate [side 2] + Na(+) [side 2] + ATP [side 1] + H2O [side 1]
Mass and charge balanced. Transport between compartments.

The same reaction in each source database:
- BiGG: ADP C10H12N5O10P2 [cytosol] + H+ [cytosol] + Lipoate [cytosol] + Sodium [cytosol] + Phosphate [cytosol] = ATP C10H12N5O13P3 [cytosol] + H2O H2O [cytosol] + Lipoate [extracellular] + Sodium [extracellular]
- VMH: Water [cytosol] + ATP [cytosol] + Sodium [extracellular] + lipoate [extracellular] => h [cytosol] + ADP [cytosol] + hydrogenphosphate [cytosol] + Sodium [cytosol] + lipoate [cytosol]

Names: Transport of Lipoate via Sodium Symport

Source identifiers: BiGG LIPOti_1, VMH LIPOti
MetaNetX MNXR159209
